Kinetic measurements of one enzymatic reaction
Enterobacter cloacae: beta-lactamase (EC 3.5.2.6).
  - forward direction; rate law Michaelis-Menten; 30 °C; Km(Cefpodoxime) 2.7e-05 M, concentration(Cefpodoxime) 0.0001 M
Escherichia coli: beta-lactamase (EC 3.5.2.6).
  - forward direction; rate law Michaelis-Menten; 30 °C; concentration(Cefpodoxime) 0.0001 M, Km(Cefpodoxime) 2.8e-05 M
  - forward direction; rate law Michaelis-Menten; 30 °C; Km(Cefpodoxime) 0.00012 M, concentration(Cefpodoxime) 0.0001 M
  - forward direction; rate law Michaelis-Menten; 30 °C; concentration(Cefpodoxime) 0.0001 M, Km(Cefpodoxime) 0.00031 M
Escherichia coli: beta-lactamase (EC 3.5.2.6). Source: Antimicrobial activity of DU-6681a, a parent compound of novel oral carbapenem DZ-2640 (PMID 9174181).
  - forward direction; rate law Michaelis-Menten; 30 °C; concentration(Cefpodoxime) 0.0001 M, Km(Cefpodoxime) 0.00011 M
Escherichia coli: beta-lactamase (EC 3.5.2.6), blaCTX-M-14 (Q9L5C7). Source: Biochemical characterisation of the CTX-M-14 beta-lactamase (PMID 17207608).
  - forward direction; kcat/Km(Cefpodoxime) 1.4e+05 ± 1e+04 M^-1 s^-1
Proteus vulgaris: beta-lactamase (EC 3.5.2.6). Source: Antimicrobial activity of DU-6681a, a parent compound of novel oral carbapenem DZ-2640 (PMID 9174181).
  - forward direction; rate law Michaelis-Menten; 30 °C; concentration(Cefpodoxime) 0.0001 M, Km(Cefpodoxime) 0.00037 M
Pseudomonas aeruginosa: beta-lactamase (EC 3.5.2.6).
  - forward direction; rate law Michaelis-Menten; 30 °C; Km(Cefpodoxime) 1.5e-05 M, concentration(Cefpodoxime) 0.0001 M
Stenotrophomonas maltophilia: beta-lactamase (EC 3.5.2.6). Source: Antimicrobial activity of DU-6681a, a parent compound of novel oral carbapenem DZ-2640 (PMID 9174181).
  - forward direction; rate law Michaelis-Menten; 30 °C; Km(Cefpodoxime) 8e-05 M, concentration(Cefpodoxime) 0.0001 M

Reaction: H2O + Cefpodoxime <-> Substituted beta-amino acid (SABIO-RK)
MetaNetX Reaction: MNXR130781